G2/M DNA replication checkpoint
Signed pathway graph from Reactome. Organism: Homo sapiens.
Genes (1): WEE1

- ATP activates or gives rise to (+) Cyclin B:phospho-Cdc2(Thr 14); Cyclin B1:phospho-Cdc2(Thr 161, Thr 14, Tyr 15); ADP
- Cyclin B1:phospho-Cdc2 (Thr 14, Thr 161) activates or gives rise to (+) Cyclin B1:phospho-Cdc2(Thr 161, Thr 14, Tyr 15); ADP
- Cyclin B:Cdc2 complex activates or gives rise to (+) Cyclin B:phospho-Cdc2(Thr 14); ADP
- WEE1 activates or gives rise to (+) ADP